Organism: Homo sapiens
Source: CollecTRI2
Regulator class: candidate transcription cofactor
Content: signed links from curated resources and from text mining of abstracts (ExTRI2); counts in brackets are statements of an increase or a decrease

Activated targets (19):
- BAX (BCL2 associated X, apoptosis regulator): ExTRI2; PMID 17897950
- BIRC3 (baculoviral IAP repeat containing 3): ExTRI2 (3 up, 0 down); PMID 27314066, 25613375
- CASP3 (caspase 3): ExTRI2; PMID 26334325
- CDKN1A (cyclin dependent kinase inhibitor 1A): ExTRI2 (4 up, 0 down); PMID 17897950, 29666278
- CYP24A1 (cytochrome P450 family 24 subfamily A member 1): ExTRI2; PMID 37414755
- EGFR (epidermal growth factor receptor): ExTRI2; PMID 36581018
- EIF4B (eukaryotic translation initiation factor 4B): ExTRI2; PMID 29483509
- LLGL1 (LLGL scribble cell polarity complex component 1): ExTRI2 (2 up, 0 down); PMID 26919101
- PEG10 (paternally expressed 10): ExTRI2 (2 up, 0 down); PMID 28992046
- PKM (pyruvate kinase M1/2): ExTRI2 (2 up, 0 down); PMID 36898475
- PPP1CA (protein phosphatase 1 catalytic subunit alpha): ExTRI2; PMID 31521612
- SIRT3 (sirtuin 3): ExTRI2; PMID 37099926
- SMAD2 (SMAD family member 2): ExTRI2; PMID 38097445
- SMAD3 (SMAD family member 3): ExTRI2; PMID 38097445
- SMN1 (survival of motor neuron 1, telomeric): ExTRI2; PMID 38097445
- SMYD5 (SMYD family member 5): ExTRI2 (2 up, 0 down); PMID 36897778
- SNAI1 (snail family transcriptional repressor 1): ExTRI2; PMID 30569152, 37973952
- TP53 (tumor protein p53): ExTRI2 (3 up, 1 down); PMID 17897950, 34141823, 29545598
- TRAF3 (TNF receptor associated factor 3): ExTRI2; PMID 37000116

Repressed targets (9):
- CDKN2A (cyclin dependent kinase inhibitor 2A): ExTRI2; PMID 20601937
- IGF2BP3 (insulin like growth factor 2 mRNA binding protein 3): ExTRI2; PMID 33594305
- KEAP1 (kelch like ECH associated protein 1): ExTRI2; PMID 34526504
- KLF2 (KLF transcription factor 2): ExTRI2 (0 up, 2 down); PMID 34141823
- KLF4 (KLF transcription factor 4): ExTRI2; PMID 34114341
- MSX1 (msh homeobox 1): ExTRI2; PMID 35055037
- MUL1 (mitochondrial E3 ubiquitin protein ligase 1): ExTRI2; PMID 34526504
- NONO (non-POU domain containing octamer binding): ExTRI2 (2 up, 1 down); PMID 33369124
- SETX (senataxin): ExTRI2 (1 up, 1 down); PMID 34526504

Targets with no sign in the literature, given a positive sign by the database's default rules (15):
- ARID1A (AT-rich interaction domain 1A): ExTRI2; PMID 31914402
- CHUK (component of inhibitor of nuclear factor kappa B kinase complex): ExTRI2; PMID 17897950
- E2F1 (E2F transcription factor 1): ExTRI2; PMID 28992046
- ESR1 (estrogen receptor 1): ExTRI2; PMID 33004351
- ILF3 (interleukin enhancer binding factor 3): ExTRI2; PMID 32509388
- MLF1 (myeloid leukemia factor 1): ExTRI2; PMID 32703400
- MLF2 (myeloid leukemia factor 2): ExTRI2; PMID 32703400
- PML (PML nuclear body scaffold): ExTRI2; PMID 24487962
- PTEN (phosphatase and tensin homolog): ExTRI2; PMID 31592114, 36385557
- RAE1 (ribonucleic acid export 1): ExTRI2; PMID 29293652
- RANBP9 (RAN binding protein 9): ExTRI2; PMID 12084015, 26919101
- SDC2 (syndecan 2): ExTRI2; PMID 31914402
- VGLL4 (vestigial like family member 4): ExTRI2; PMID 28042509
- XIAP (X-linked inhibitor of apoptosis): ExTRI2; PMID 28040451
- YAP1 (Yes1 associated transcriptional regulator): ExTRI2; PMID 28042509

Regulator: USP11 (ubiquitin specific peptidase 11)
